5 reactions in ModelSEED biochemistry, ordered through shared intermediates.

1. CoA + tetraketide pyrone => 3,5,7-Trioxododecanoyl-CoA
  unnamed reaction, rxn42241
2. 3,5,7-Trioxododecanoyl-CoA => CoA + CO2 + 5-n-amylresorcinol
  unnamed reaction, rxn48204
3. CoA + triketide pyrone => 3,5-dioxodecanoyl-CoA
  unnamed reaction, rxn43626
4. H+ + Malonyl-CoA + 3,5-dioxodecanoyl-CoA <=> CoA + CO2 + 3,5,7-Trioxododecanoyl-CoA
  olivetol synthase (tetraketide synthase), rxn43174
5. 2 H+ + 2 Malonyl-CoA + Hexanoyl-CoA <=> 2 CoA + 2 CO2 + 3,5-dioxodecanoyl-CoA
  olivetol synthase (triketide synthase), rxn45502

These steps belong to the MetaCyc pathway olivetol biosynthesis.
Classes: Terpenophenolic Biosynthesis; Secondary Metabolite Biosynthesis